Enzyme: TESK1 (testis associated actin remodelling kinase 1)
Organism: Homo sapiens
Source: iPTMnet

Substrates (phosphorylation sites) (3):
- CFL2 (cofilin 2): S3 (SIGNOR); PMID 11418599
- TESK1 (testis associated actin remodelling kinase 1): S220 (HPRD); S220 (SIGNOR); PMID 10207045
- CFL1 (cofilin 1): S3 (HPRD); S3 (SIGNOR); PMID 11340065, 11418599, 11925442, 18491316, 18578522, 18669648, 18702456, 19413330, 19651622, 20058876, 20068231, 9655398 and 1 more
